In silico and in vitro analysis of microRNAs with therapeutic potential in atherosclerosis
In silico and in vitro analysis of microRNAs with therapeutic potential in atherosclerosis. Maryam Mahjoubin-Tehran, et al. Sci Rep. 2022;12:20334. PMC9700707, F6

The molecular regulatory interaction network. (a) Atherosclerosis-related pathways investigated for miR-124 and miR-16 by DIANA miRPath, (b) Pathways involved in atherosclerosis pathogenesis determined by KEGG pathway analysis (https://www.kegg.jp/kegg/kegg1.html)–. Selected genes have important roles in these pathways. (c) The enriched Kyoto Encyclopedia of pathogenesis pathways in atherosclerosis. Red rectangles represent the selected genes (CETP, ApoB, ApoCIII, MTTP, PCSK9, LPA, and HMGCR).

Candidate Homo sapiens genes, from OCR of the figure and alias matching: LPL, NPC2, PLTP, CD36, 100187907
Candidate Mus musculus genes, from OCR of the figure and alias matching: Apo, ac, Lpl, Cm, ap, fc, hpc, Wap, Npc2, Pltp, Cd36, lt
